Text mining of the figure suggests these Homo sapiens genes: JUN, MAX, CRKL

Paper: PMC3179275
Pathway figure: Integrative computational biology for cancer research
